RCN2: innate immunity interactions
Curated in InnateDB. Organism: Homo sapiens.

YWHAE interacts with RCN2 (physical association). anti tag coimmunoprecipitation, epithelial cell, embryonic kidney cell line, PMID 20462248; affinity chromatography technology, PMID 20462248